IRF9 (Homo sapiens): relations recorded in Comparative Toxicogenomics Database
Gene-to-gene relations here were derived automatically, often by joining two papers through a shared chemical. They need not mean that one gene acts on the other.

IRF9 has its expression controlled by IFNB1; INS [PMID 28628672]; IRF7 [PMID 31154625]; NOG [PMID 27188386].
IRF9 has its state changed by OGA.
IRF9 is affected by (-)-demecolcine [PMID 23649840]; (-)-epigallocatechin 3-gallate [PMID 32512070]; 17beta-estradiol [PMID 20823114, 21185374, 31614463]; 2,2',4,4'-Tetrabromodiphenyl ether [PMID 23146750]; 2,3,7,8-tetrachlorodibenzodioxine [PMID 16704738, 20106945, 21632981]; 2-methylcholine [PMID 21179406]; 3-isobutyl-1-methyl-7H-xanthine [PMID 28628672]; 5-fluorouracil [PMID 16101138, 17039268]; CGP 52608 [PMID 28238834]; Enterolactone [PMID 19167446]; Resveratrol [PMID 12002526, 19167446, 23557933]; S-(1,2-dichlorovinyl)-L-cysteine [PMID 35811015]; Salinomycin [PMID 19682730]; Selenium [PMID 19244175]; Vitamin E [PMID 19244175]; Zinc deficiency [PMID 22171008]; acetylsalicylic acid [PMID 15928584]; aflatoxin B1 [PMID 30157460]; all-trans-retinoic acid [PMID 15498508, 18230668, 33167477]; benzo[a]pyrene [PMID 20106945, 21632981, 23735875]; benzo[e]pyrene [PMID 30157460]; bis(2-chloroethyl) sulfide [PMID 25102026]; bisphenol A [PMID 25181051, 29275510, 30816183, 32145629, 34947998]; bisphenol F [PMID 28628672]; bucladesine [PMID 20823114].
IRF9 is affected by cocaine [PMID 12629581]; copper(II) sulfate [PMID 19549813]; coumestrol [PMID 19167446]; cyclosporin A [PMID 20106945, 21632981]; dexamethasone [PMID 28628672]; dorsomorphin [PMID 27188386]; ellagic acid [PMID 12002526]; enzyme inhibitor [PMID 23301498]; ethyl methanesulfonate [PMID 23649840]; formaldehyde [PMID 23649840]; geraniol [PMID 27683099]; indometacin [PMID 28628672]; lipopolysaccharide [PMID 25890327, 26582142, 30501627, 35811015]; medroxyprogesterone acetate [PMID 20823114]; methapyrilene [PMID 30157460]; nickel atom [PMID 24768652, 25583101]; paracetamol [PMID 21420995, 26690555, 33387578]; phenylmercury acetate [PMID 26272509, 27188386]; poly(I:C) [PMID 22240577, 31154625]; ruxolitinib [PMID 28365849]; silicon dioxide [PMID 25351596, 25895662]; sunitinib [PMID 31533062]; tamibarotene [PMID 15498508]; temozolomide [PMID 31758290]; testosterone enanthate [PMID 17440010].
IRF9 is affected by tofacitinib [PMID 25487280]; valproic acid [PMID 25979313, 28001369, 29154799].
IRF9 is in a complex with RORA.